ICOS mutation
KEGG variant 29851v1, Homo sapiens
Type: Loss of function
Gene: ICOS  inducible T cell costimulator

Variations
* mutations; OmimVar: 604558

Networks
* TCR/BCR signaling (nt06537)

Diseases
* Common variable immunodeficiency (H00088)

References
* Abolhassani H et al. Expanding Clinical Phenotype and Novel Insights into the Pathogenesis of ICOS Deficiency. J Clin Immunol 40:277-288 (2020) doi:10.1007/s10875-019-00735-z
